A KEGG ortholog group

The ortholog described above: leucine-rich repeat-containing protein 10
KEGG ortholog K29046
Symbol: LRRC10, HRLRRP

[Genes in model organisms]
- Homo sapiens (human): LRRC10
- Rattus norvegicus (rat): Lrrc10
